Organism: not recorded

Reactions catalysed:
scyllo-Inosamine 4-phosphate + L-Arginine <=> Ornithine + Amidino-scyllo-inosamine-4P

Enzyme or complex: Scyllo-inosamine-4-phosphate amidinotransferase (strB1, UniProt B1W380)